Zur regulon
Enterobacter sp. 638, RegPrecise 3

Biological process: Zinc homeostasis
Effector: Zinc ion, (Zn2+)
Regulator family: FUR
Regulator locus tag: Ent638_0250
Regulog: Zur - Enterobacteriales
Regulator type: Transcription factor
Regulation mode: repressor
Size: 9 genes in 5 operons
Method: comparative genomics reconstruction; positions are relative to the first gene's start codon

Regulated operons:
Operon znuC-znuB
  Site: TGGATGTGATATTATAACATTCG at -48 (score 6.2)
  znuC (Ent638_2427): high-affinity zinc ABC transporter, ATP-binding protein
  znuB (Ent638_2428): high-affinity zinc ABC transporter, membrane component
Operon znuA
  Site: CGAATGTTATAATATCACATCCA at -52 (score 6.1)
  znuA (Ent638_2426): high-affinity zinc ABC transporter, substrate-binding protein
Operon rpmE2-rpmJ2
  Site: CTTTTGTTATGTTATAACAAAAC at -37 (score 5.6)
  rpmE2 (Ent638_0934): 50S ribosomal protein L31 paralog
  rpmJ2 (Ent638_0935): 50S ribosomal protein L36 paralog
Operon zinT
  Site: GATATGTTATACTATAACATCCT at -53 (score 6.1)
  zinT (Ent638_1993): zinc-binding protein
Operon znuC2-znuB2-znuA2
  Site: TTAGTGTTATGTTATAACATTAT at -140 (score 5.9)
  znuC2 (Ent638_3178): putative zinc ABC transporter, ATP-binding protein
  znuB2 (Ent638_3177): putative zinc ABC transporter, membrane protein
  znuA2 (Ent638_3176): putative zinc ABC transporter, substrate-binding protein
